EC 1.1.1.16: galactitol 2-dehydrogenase (BRENDA)
Reaction: galactitol + NAD+ = D-tagatose + NADH + H+
Class: Oxidoreductases > Acting on the CH-OH group of donors > With NAD+ or NADP+ as acceptor
Synonyms: dulcitol dehydrogenase, galactitol dehydrogenase, GDH, Lad1, LadB
KEGG pathways: Fructose and mannose metabolism; Galactose metabolism; Pentose and glucuronate interconversions
MetaCyc pathways: D-altritol and galactitol degradation; D-galactose degradation IV; L-arabinose degradation II
BRENDA pathways: degradation of sugar alcohols

Protein:
- Burkholderia cepacia, Rhizobium leguminosarum, Pseudomonas sp. [Allenza 1982, Primrose 1980, Shaw 1962]
- gene lad1; Trichoderma reesei, Trichoderma reesei QM6a [Mojzita 2012]
- gene ladB; Aspergillus niger, Aspergillus niger ATCC 1015, CBS 113.46 [Mojzita 2012]
- gdh (Q1MLL4); Rhizobium leguminosarum bv. viciae [Liu 2019]
- gdh (Q1MLL4) (bv. viciae); Rhizobium leguminosarum, Rhizobium leguminosarum 3841 [Jagtap 2014]

Natural substrates and products:
- D-ribitol + NAD+ -> ? + NADH; Rhizobium leguminosarum [Primrose 1980]
- galactitol + NAD+ -> D-tagatose + NADH + H+; Rhizobium leguminosarum, Rhizobium leguminosarum 3841 [Jagtap 2014]
- galactitol + NAD+ -> tagatose + NADH + H+; Burkholderia cepacia, Rhizobium leguminosarum [Allenza 1982, Primrose 1980]
- galactitol + NAD+ <=> D-tagatose + NADH + H+; Pseudomonas sp. [Shaw 1962]
- galactitol + NAD+ <=> L-xylo-3-hexulose + NADH + H+; Aspergillus niger, Aspergillus niger ATCC 1015, CBS 113.46 [Mojzita 2012]
- galactitol + NAD+ <=> L-xylo-3-hexulose + NADH + H+ (L-xylo-3-hexulose is a product of the Lad1 reaction in the alternative D-galactose pathway in Trichoderma reesei); Trichoderma reesei, Trichoderma reesei QM6a [Mojzita 2012]
- L-arabitol + NAD+ -> L-ribulose + NADH + H+; Pseudomonas sp. [Shaw 1962]
- L-arabitol + NAD+ <=> L-xylulose + NADH + H+ (Lad1 is also active in the L-arabinose pathway as the L-arabitol-4-dehydrogenase); Trichoderma reesei, Trichoderma reesei QM6a [Mojzita 2012]
- L-iditol + NAD+ <=> L-sorbose + NADH; Pseudomonas sp. [Shaw 1962]
- sorbitol + NAD+ -> D-fructose + NADH; Rhizobium leguminosarum [Primrose 1980]
- sorbitol + NAD+ <=> D-fructose + NADH; Pseudomonas sp. [Shaw 1962]
- xylitol + NAD+ -> ? + NADH; Rhizobium leguminosarum [Primrose 1980]

Substrates and products:
- the enzyme is also active with ribitol, xylitol, and to a lesser extent with D-sorbitol. No activity with mannitol and D-arabitol; Aspergillus niger, Trichoderma reesei, Aspergillus niger ATCC 1015, CBS 113.46, Trichoderma reesei QM6a [Mojzita 2012]
- the purified recombinant RlGDH catalyzes the oxidation of a wide range of substrates, including polyvalent aliphatic alcohols and polyols, to the correspondingketones and ketoses. Among various polyols, galactitol is the preferred substrate of the enzyme. No activity with ethanol, pentanol, and propanol; Rhizobium leguminosarum, Rhizobium leguminosarum 3841 [Jagtap 2014]
- 1,2-butanediol + NAD+ -> ? + NADH + H+; Rhizobium leguminosarum [Jagtap 2014]
- 1,2-pentanediol + NAD+ -> ? + NADH + H+ (high activity); Rhizobium leguminosarum [Jagtap 2014]
- 1,2-propanediol + NAD+ -> ? + NADH + H+; Rhizobium leguminosarum [Jagtap 2014]
- 1,6-hexanediol + NAD+ -> ? + NADH + H+ (best substrate); Rhizobium leguminosarum [Jagtap 2014]
- 2-butanol + NAD+ -> ? + NADH + H+; Rhizobium leguminosarum [Jagtap 2014]
- adonitol + NAD+ -> ? + NADH + H+; Rhizobium leguminosarum [Jagtap 2014]
- D-arabinitol + NAD+ -> ? + NADH + H+; Rhizobium leguminosarum [Jagtap 2014]
- D-mannitol + NAD+ -> ? + NADH + H+; Rhizobium leguminosarum [Jagtap 2014]
- galactitol + NAD+ -> D-tagatose + NADH + H+ (high activity); Rhizobium leguminosarum, Rhizobium leguminosarum 3841 [Jagtap 2014]
- galactitol + NAD+ <=> L-xylo-3-hexulose + NADH + H+ (product: HPLC and NMR product analyses); Aspergillus niger, Trichoderma reesei, Aspergillus niger ATCC 1015, CBS 113.46, Trichoderma reesei QM6a [Mojzita 2012]
- L-arabinitol + NAD+ -> L-ribulose + NADH + H+; Rhizobium leguminosarum, Rhizobium leguminosarum 3841 [Jagtap 2014]
- L-arabitol + NAD+ <=> ? + NADH + H+; Aspergillus niger, Aspergillus niger ATCC 1015, CBS 113.46 [Mojzita 2012]
- L-arabitol + NAD+ <=> L-xylulose + NADH + H+; Trichoderma reesei, Trichoderma reesei QM6a [Mojzita 2012]
- myosinitol + NAD+ -> ? + NADH + H+; Rhizobium leguminosarum [Jagtap 2014]
- sorbitol + NAD+ -> D-fructose + NADH + H+; Rhizobium leguminosarum [Jagtap 2014]
- xylitol + NAD+ -> L-xylulose + NADH + H+; Rhizobium leguminosarum, Rhizobium leguminosarum 3841 [Jagtap 2014]

Cofactors:
- the cofactor binding site in short-chain dehydrogenases/reductases enzymes is characterized by the conserved NAD-binding glycine-rich Rossmann fold domain (TGGGRAIG); Rhizobium leguminosarum [Jagtap 2014]
- NAD+; Burkholderia cepacia, Rhizobium leguminosarum [Allenza 1982, Primrose 1980, Jagtap 2014]
- NAD+ (dependent on); Aspergillus niger, Trichoderma reesei [Mojzita 2012]
- NAD+ (strictly specific); Pseudomonas sp. [Shaw 1962]
- NADH (dependent on); Aspergillus niger, Trichoderma reesei [Mojzita 2012]

Metals and ions:
- Ba2+ (activates); Rhizobium leguminosarum [Jagtap 2014]
- Ca2+ (activates); Rhizobium leguminosarum [Jagtap 2014]
- Co2+ (activates); Rhizobium leguminosarum [Jagtap 2014]
- Mg2+ (required, the enzyme contains one magnesium atom per dimer, consistent with the presence of a structural metal ion. The homotetrameric enzyme contains two Mg2+ binding sites); Rhizobium leguminosarum [Jagtap 2014]
- Mn2+ (activates); Rhizobium leguminosarum [Jagtap 2014]

Inhibitors (-):
- Fe2+; Rhizobium leguminosarum [Jagtap 2014]
- Zn2+; Rhizobium leguminosarum [Jagtap 2014]

KM:
- Michaelis-Menten kinetics; Rhizobium leguminosarum [Jagtap 2014]
- 1 mM for L-arabitol (pH and temperature not specified in the publication); Trichoderma reesei [Mojzita 2012]
- 200 mM for galactitol (about, pH and temperature not specified in the publication); Aspergillus niger, Trichoderma reesei [Mojzita 2012]
- 55 mM for L-arabitol (pH and temperature not specified in the publication); Aspergillus niger [Mojzita 2012]
- 8.8 mM for galactitol (pH 9.5, 35°C); Rhizobium leguminosarum [Jagtap 2014]

kcat:
- 13.91 s-1 for galactitol (pH 9.5, 35°C); Rhizobium leguminosarum [Jagtap 2014]

kcat/KM:
- 1.581 mM-1 s-1 for galactitol (pH 9.5, 35°C); Rhizobium leguminosarum [Jagtap 2014]

Function:
- homology modeling and sequence analysisA , overview. The active site contains residues Asn119,Ser147, Tyr162, and Lys166 which are conserved in short-chain dehydrogenases/reductases; Rhizobium leguminosarum [Jagtap 2014]
- evolution (LadB belongs to the medium-chain dehydrogenases); Aspergillus niger [Mojzita 2012]
- evolution (galactitol 2-dehydrogenase belongs to the protein subfamily of short-chain dehydrogenases/reductases); Rhizobium leguminosarum [Jagtap 2014]
- malfunction (deletion of ladB in Aspergillus niger results in growth arrest on galactitol and significantly slower growth on D-galactose supplemented with a small amount of D-xylose. D-Galactose alone cannot be utilised by Aspergillus niger and the addition of D-xylose stimulates growth on D-galactose via transcriptional activation of the D-xylose-inducible reductase gene, xyrA); Aspergillus niger [Mojzita 2012]
- metabolism (LadB catalyzes a step in the oxido-reductive pathway for D-galactose catabolism in filamentous fungi, overview); Aspergillus niger [Mojzita 2012]

Expression:
- up-regulated (gene lad1 is induced in response to L-arabinose, D-galactose, and galactitol); Trichoderma reesei [Mojzita 2012]
- up-regulated (gene ladB is induced in response to D-galactose and galactitol); Aspergillus niger [Mojzita 2012]

Source tissue:
- cell culture; Burkholderia cepacia, Rhizobium leguminosarum [Allenza 1982, Primrose 1980]

Variants:
- construction of ladBDELTA enzyme-deficient Aspergillus niger strains; Aspergillus niger, Trichoderma reesei [Mojzita 2012]

Subunits:
- sequence alignment and secondary structure prediction, homology modeling and sequence analysis, overview; Rhizobium leguminosarum [Jagtap 2014]
- homotetramer (4 * 28000, recombinant enzyme, SDS-PAGE, 4 * 27289, sequence calculation); Rhizobium leguminosarum [Jagtap 2014]

Molecular weight:
- 114000 Da (recombinant enzyme, gel filtration); Rhizobium leguminosarum [Jagtap 2014]
- 28000 Da; Rhizobium leguminosarum [Jagtap 2014]

pH optimum:
- 9.5 (recombinant enzyme); Rhizobium leguminosarum [Jagtap 2014]

pH range:
- 6.5-10 (activity profile, overview. The enzyme shows over 60% of its maximum activity at pH values of 8.0-10.0); Rhizobium leguminosarum [Jagtap 2014]

Temperature optimum:
- 35 °C (recombinant enzyme); Rhizobium leguminosarum [Jagtap 2014]

Temperature range:
- 15-55 °C (activity profile, overview); Rhizobium leguminosarum [Jagtap 2014]

Thermal stability:
- 30-40 °C (when tested at 30°C and 35°C, the enzyme is able to retain about 50% of its activity after 114 and 54 min, respectively, while at 40°C, 50% of its activity is retained after 28 min); Rhizobium leguminosarum [Jagtap 2014]

Storage:
- -20°C, 5% loss of activity within 5 months; Pseudomonas sp. [Shaw 1962]

Cloning:
- expression in Saccharomyces cerevisiae; Rhizobium leguminosarum bv. viciae [Liu 2019]
- gene lad1, expression of C-terminally His6-tagged enzyme in Escherichia coli strain BL21(DE3); Trichoderma reesei [Mojzita 2012]
- gene ladB, orf JGI183900, DNA and amino acid sequence determination and analysis, expression of C-terminally His6-tagged enzyme in Escherichia coli strain BL21(DE3), functional expression of gene ladB under the lac promoter, functional co-expression of Aspergillus niger wild-type and C-terminally His6-tagged LadB and LadA, encoding L-arabitol dehydrogenae, in Saccharomyces cerevisiae strain CEN.PK2-1D; Aspergillus niger [Mojzita 2012]
- gene rlgdh, recombinant overexpression of His-tagged enzyme in an active soluble form in Escherichia coli strain BL21 (DE3); Rhizobium leguminosarum [Jagtap 2014]

Purification:
- partial; Rhizobium leguminosarum, Pseudomonas sp. [Primrose 1980, Shaw 1962]
- recombinant C-terminally His6-tagged LadB from Saccharomyces cerevisiae strain CEN.PK2-1D by nickel affinity chromatography; Aspergillus niger [Mojzita 2012]
- recombinant His-tagged enzyme in an active soluble form from Escherichia coli strain BL21 (DE3) by nickel affinity chromatography; Rhizobium leguminosarum [Jagtap 2014]

Application:
- synthesis (a yeast strain capable of consuming lactose intracellularly is engineered to produce tagatose from lactose. GAL1 coding for galactose kinase is deleted to eliminate galactose utilization. Heterologous xylose reductase (XR) and galactitol dehydrogenase (GDH) are introduced into the Gal1 deletion strain. The expression levels of XR and GDH are adjusted to maximize tagatose production. The resulting engineered yeast produces 37.69 g/l of tagatose from lactose with a tagatose and galactose ratio of 9:1 in the reaction broth); Rhizobium leguminosarum bv. viciae [Liu 2019]
- synthesis (the enzyme can be used to produce optically pure building blocks and for the bioconversion of bioactive compounds); Rhizobium leguminosarum [Jagtap 2014]

Names used:
- galactitol dehydrogenase; Aspergillus niger [Mojzita 2012]
- GDH; Rhizobium leguminosarum bv. viciae [Liu 2019]
- Lad1; Trichoderma reesei [Mojzita 2012]
- LadB; Aspergillus niger [Mojzita 2012]

References:
[Allenza 1982] Allenza, P.; Lee, Y.N.; Lessie, T.G. Enzymes related to fructose utilization in Pseudomonas cepacia (1982), J. Bacteriol., 150, 1348-1356.
[Primrose 1980] Primrose, S.B.; Ronson, C.W. Polyol metabolism by Rhizobium trifolii (1980), J. Bacteriol., 141, 1109-1114.
[Shaw 1962] Shaw, D.R.D. Galactitol dehydrogenase (1962), Methods Enzymol., 5, 323-325.
[Mojzita 2012] Mojzita, D.; Koivistoinen, O.M.; Maaheimo, H.; Penttilae, M.; Ruohonen, L.; Richard, P. Identification of the galactitol dehydrogenase, LadB, that is part of the oxido-reductive D-galactose catabolic pathway in Aspergillus niger (2012), Fungal Genet. Biol., 49, 152-159.
[Jagtap 2014] Jagtap, S.S.; Singh, R.; Kang, Y.C.; Zhao, H.; Lee, J.K. Cloning and characterization of a galactitol 2-dehydrogenase from Rhizobium legumenosarum and its application in D-tagatose production (2014), Enzyme Microb. Technol., 58-59, 44-51.
[Liu 2019] Liu, J.J.; Zhang, G.C.; Kwak, S.; Oh, E.J.; Yun, E.J.; Chomvong, K.; Cate, J.H.D.; Jin, Y.S. Overcoming the thermodynamic equilibrium of an isomerization reaction through oxidoreductive reactions for biotransformation (2019), Nat. Commun., 10, 1356 .